Relations of Homo sapiens tetradecanoate in Recon X, through Pathway Commons
These relations were computed from reaction records, so a cited paper may support only one of the underlying steps.

tetradecanoate is produced from myristoyl-[acyl-carrier protein] [PMID 9159116].
tetradecanoate is used to produce adenosine 5'-monophosphate; myristoyl-CoA(4-); myristoyl-[acyl-carrier protein] [PMID 9159116].
tetradecanoate reacts with coenzyme A(4-); holo-[acyl-carrier protein] [PMID 9159116].